Fosravuconazole L-lysine ethanolate (JAN)
KEGG drug D10762

[Properties]
* Formula: C23H20F2N5O5PS. C6H14N2O2. C2H6O
* Exact mass: 739.2365
* Mol weight: 739.73

[Efficacy]
* Antifungal, Ergosterol biosynthesis inhibitor

[Targets]
* sterol 14alpha-demethylase

[Interactions]
* CYP inhibition: CYP3A

[Class]
* Antifungal
* DG01523  Triazole antifungal
* Metabolizing enzyme inhibitor
* DG02852  CYP3A/CYP3A4 inhibitor

[Classification]
* Anatomical Therapeutic Chemical (ATC) classification > D DERMATOLOGICALS > D01 ANTIFUNGALS FOR DERMATOLOGICAL USE > D01B ANTIFUNGALS FOR SYSTEMIC USE > D01BA Antifungals for systemic use > D01BA03 Fosravuconazole
* Therapeutic category of drugs in Japan > 6  Agents against pathologic organisms and parasites > 62  Chemotherapeutics > 629  Miscellaneous > 6290  Miscellaneous
* Drug groups > Antifungal > DG01523  Triazole antifungal > DG02844  Ravuconazole
* Drug groups > Metabolizing enzyme inhibitor > DG02852  CYP3A/CYP3A4 inhibitor > DG02844  Ravuconazole
* Antimicrobials > Antifungals > Ergosterol biosynthesis inhibitor > Triazole
* New drug approvals in Japan [br08318.html] > Drugs with new active ingredients
* New drug approvals in the USA, Europe and Japan [br08328.html] > Approval dates by FDA, EMA and PMDA
* Drug metabolizing enzymes and transporters [br08309.html] > Drug metabolizing enzymes

[Comment]
* Active form of prodrug: Ravuconazole
* Therapeutic category: 6290
* ATC code: D01BA03
* Chemical structure group: DG02844
* Product (DG02844): D10762<JP>

[Cross-references]
* PubChem: 295369352
